Regulon: Zur regulon
Species: Geobacter sp. FRC-32
Database: RegPrecise 3
Biological process: Zinc homeostasis
Effector: Zinc ion, (Zn2+)
Regulator family: FUR
Regulator locus tag: Geob_0042
Regulog: Zur - Desulfuromonadales
Regulator type: Transcription factor
Regulation mode: repressor
Size: 4 genes in 1 operons
Method: comparative genomics reconstruction; positions are relative to the first gene's start codon

Regulated operons:
Operon zur-znuA-znuC-znuB
  Site: TAAAAAGAAATGATTTCTATTTA at -51 (score 7.9)
  zur (Geob_0042): Zinc uptake regulation protein Zur
  znuA (Geob_0043): Zinc ABC transporter, periplasmic-binding protein ZnuA
  znuC (Geob_0044): Zinc ABC transporter, ATP-binding protein ZnuC
  znuB (Geob_0045): Zinc ABC transporter, inner membrane permease protein ZnuB
